MNXR161576: Phospholipid: diacylglycerol acyltransferase (18:2(9Z,12Z)/16:0/16:1(9Z))

Reaction: 1,2-Diacyl-sn-glycerol(18:2(9Z,12Z)/16:0) + Phosphatidylethanolamine(20:5(5Z,8Z,11Z,14Z,17Z)/16:1(9Z)) = 1-20:5(5Z,8Z,11Z,14Z,17Z)-2-lysophosphatidylethanolamine + Triacylglycerol (18:2(9Z,12Z)/16:0/16:1(9Z))
Not balanced or not checked.
Compounds:
- 1,2-Diacyl-sn-glycerol(18:2(9Z,12Z)/16:0) (MNXM1091552; biggM:12dgr182n6160)
- Phosphatidylethanolamine(20:5(5Z,8Z,11Z,14Z,17Z)/16:1(9Z)) (MNXM1093901; biggM:pe205n31619Z)
- 1-20:5(5Z,8Z,11Z,14Z,17Z)-2-lysophosphatidylethanolamine (MNXM1091657; biggM:1agpe205)
- Triacylglycerol (18:2(9Z,12Z)/16:0/16:1(9Z)) (MNXM1094222; biggM:tag182n61601619Z)

The same reaction in each source database:
- BiGG PLDAGAT_LNA_PALM_HDE_PE_14_c (Phospholipid: diacylglycerol acyltransferase (18:2(9Z,12Z)/16:0/16:1(9Z))): 1-20:5(5Z,8Z,11Z,14Z,17Z)-2-lysophosphatidylethanolamine + Triacylglycerol (18:2(9Z,12Z)/16:0/16:1(9Z)) = 1,2-Diacyl-sn-glycerol(18:2(9Z,12Z)/16:0) + Phosphatidylethanolamine(20:5(5Z,8Z,11Z,14Z,17Z)/16:1(9Z))
